TRNA modification in Buchnera aphidicola subsp. Acyrthosiphon pisum (strain APS) (Acyrthosiphon pisum symbiotic bacterium)

Class: tRNA modification

Member: Sulfur carrier protein TusA, gene tusA (BU447), UniProt P57522
  Location: Cytoplasm
  Function: Sulfur carrier protein involved in sulfur trafficking in the cell. Part of a sulfur-relay system required for 2-thiolation during synthesis of 2-thiouridine of the modified wobble base 5-methylaminomethyl-2-thiouridine (mnm(5)s(2)U) in tRNA. Interacts with IscS and stimulates its cysteine desulfurase activity. Accepts an activated sulfur from IscS, which is then transferred to TusD, and thus determines the direction of sulfur flow from IscS to 2-thiouridine formation. Also appears to be involved in sulfur transfer for the biosynthesis of molybdopterin.
  Evidence for the pathway: by sequence model
